Target: LRRK1
Organism: Homo sapiens
Identifier: Q38SD2
Protein name: Leucine-rich repeat serine/threonine-protein kinase 1

Regulation collected from pathway and interaction resources:
1. EGFR (Epidermal growth factor receptor) inhibits LRRK1 [Lit-BM-17, PhosphoSite, SIGNOR, iPTMnet; PMID 24947832, 22337768]
2. PLK1 (Serine/threonine-protein kinase PLK1) activates LRRK1 [HINT, PhosphoSite, SIGNOR, iPTMnet; PMID 26192437, 29513927]
3. CDK1 (Cyclin-dependent kinase 1) acts on LRRK1 [PhosphoSite, iPTMnet; PMID 26192437]
4. PRKCA (Protein kinase C alpha type) activates LRRK1 [SIGNOR; PMID 36040231]
5. STAT6 (Signal transducer and activator of transcription 6) regulates transcription of LRRK1 [PAZAR; PMID 21828071]
6. Phosphorylation at Tyr971 by EGFR [PhosphoSite, SIGNOR; PMID 22337768]
7. Phosphorylation at Ser1064 by PRKCA [SIGNOR; PMID 36040231]
8. Phosphorylation at Ser1074 by PRKCA [SIGNOR; PMID 36040231]
9. Phosphorylation at Thr1075 by PRKCA [SIGNOR; PMID 36040231]
10. Phosphorylation at Thr1427 by CDK1 [PhosphoSite]
11. Phosphorylation at Ser1817 by PLK1 [PhosphoSite, SIGNOR; PMID 26192437]
12. Binding partners, no direction known: ABL1 [HINT, Lit-BM-17; PMID 20697350, 29513927, 24947832]; BAG5 [HINT, IntAct, Lit-BM-17; PMID 24510904, 29513927, 24947832]; LRRK1 [HINT, IntAct, Lit-BM-17; PMID 19712061, 22952686, 37857821]

Intercellular roles and location: intracellular, plasma membrane, receptor